Riboflavin biosynthesis in Myxococcus xanthus (strain DK1622)

Class: Cofactor biosynthesis

Sub-pathway: riboflavin from 2-hydroxy-3-oxobutyl phosphate and 5-amino-6-(D-ribitylamino)uracil
Step 1 of 2: 6,7-dimethyl-8-ribityllumazine synthase, gene ribH (MXAN_4762), UniProt Q1D349, EC 2.5.1.78
  (2S)-2-hydroxy-3-oxobutyl phosphate + 5-amino-6-(D-ribitylamino)uracil = 6,7-dimethyl-8-(1-D-ribityl)lumazine + phosphate + 2 H2O + H(+) [RHEA:26152]
  Function: Catalyzes the formation of 6,7-dimethyl-8-ribityllumazine by condensation of 5-amino-6-(D-ribitylamino)uracil with 3,4-dihydroxy-2-butanone 4-phosphate. This is the penultimate step in the biosynthesis of riboflavin.
  Evidence for the pathway: by sequence model
